Organism: Eutypella sp. D-1

Genes, in cluster order
- scopA (WWS34683.1; 238 aa, -): thioredoxin-like protein ScopA
- scopB1 (WWS34684.1; 525 aa, -): cytochrome P450 monooxygenase ScopB1
- scopB2 (WWS34684.1; 363 aa, -): trans-acting enoylreductase ScopB2
- scopC (WWS34685.1; 431 aa, +): Diels-Alderase ScopC
- scopD (WWS34686.1; 446 aa, +): hydrolase ScopD
- scopE (WWS34687.1; 532 aa, +): cytochrome P450 monooxygenase ScopE
- scopF (WWS34688.1; 4247 aa, +): polyketide synthase-nonribosomal peptide synthetase ScopF

References: PMID 39247891

The cluster makes scoparasin B (FunBGCs FBGC00746).